Restructured photosynthetic apparatus supports the rewiring of central metabolism in UWO 241
Chlamydomonas sp. UWO 241 Exhibits High Cyclic Electron Flow and Rewired Metabolism under High Salinity. Isha Kalra, et al. Plant Physiol. 2020 Jun;183(2):588-601. PMC7271785, F7

A restructured photosynthetic apparatus supports the rewiring of central metabolism in UWO 241. A, The photosynthetic apparatus of UWO 241 is assembled to promote high rates of CEF sustained by the formation of a PSI-cyt b6f supercomplex. CEF supports the photoprotection of PSII and PSI and provides additional ATP for downstream metabolism. B, ATP is consumed, in part, by the CBB cycle as well as an up-regulated shikimate pathway and carbon storage pathways (starch, glycerol). The model is based on data presented here and in other studies (, ; ). Fd, Ferredoxin; IAA, indole acetic acid; PEP, phosphoenolpyruvate; Pyr, pyrimidine; RuBP, ribulose-1,5-bisphosphate; TCA, trichloroacetic acid.
